Pathway figure: Interaction Map for PTMScan Direct: Akt/PI3K pathway reagent
Paper: PTMScan Direct: Identification and Quantification of Peptides from Critical Signaling Proteins by Immunoaffinity Enrichment Coupled with LC-MS/MS. Matthew P. Stokes, et al. Mol Cell Proteomics. 2012 May;11(5):187-201. PMC3418847, Fig. 6
Possible Homo sapiens genes, matched automatically to the figure's text: PIK3R1, PIK3R2, PIK3CA, PIK3R3, PI4KB, EPHA2, PTEN, SHB, IRS1, IRS2, ATR, HRAS, KRAS, RANBP3, RICTOR, PDK1, DOK2, CTNND1, MTOR, PKD2, AKT1, NDRG1, AKT3, AKT2, PTK2, KHSRP, GSK3B, GSK3A, LCK, GOLGA4, PAK2, FYN, EIF4H, RPS6, NFKB1, FOXO1, BAD, MINK1, FOXK1, STK24, STK25, XIAP

Caption: Interaction Map for PTMScan Direct: Akt/PI3K pathway reagent. Protein-protein interactions were derived from both the STRING database (string.embl.de) () using experimental and database lines of evidence and “high scoring” interactions (score > 0.700) and the substrate search function in the PhosphoSitePlus database (www.phosphosite.org). The interaction map was generated using Cytoscape 2.8.1 (www.cytoscape.org) (). Protein class information is from PhosphoSitePlus.
